PLCB4 (Homo sapiens): relations recorded in Recon X
These relations were computed from reaction records, so a cited paper may support only one of the underlying steps.

PLCB4 catalyses a step that follows the step catalysed by CDIPT [PMID 1644792, 2167438, 2425833, 7607669, 7612006, 7633416 and 17 more]; INPP5B [PMID 1644792, 1718960, 2167438, 7607669, 7612006, 7633416 and 21 more]; INPP5E [PMID 1644792, 2167438, 7607669, 7612006, 7633416, 7721860 and 20 more]; OCRL [PMID 1644792, 2167438, 7607669, 7612006, 7633416, 7721860 and 20 more]; PI4K2A [PMID 164238, 1644792, 2167438, 7607669, 7612006, 7633416 and 23 more]; PI4KB [PMID 164238, 1644792, 2167438, 7607669, 7612006, 7633416 and 23 more]; PIP4K2A [PMID 164238, 1333955, 1644792, 2167438, 2538472, 2550068 and 42 more]; PIP4K2B [PMID 164238, 1333955, 1644792, 2167438, 2550068, 2841328 and 41 more]; PIP4K2C [PMID 164238, 1333955, 1644792, 2167438, 2550068, 2841328 and 41 more]; PIP5K1A [PMID 164238, 1333955, 1644792, 2167438, 2170402, 2550068 and 51 more]; PIP5K1B [PMID 164238, 1333955, 1644792, 2167438, 2550068, 2841328 and 51 more]; PIP5K1C [PMID 164238, 1333955, 1644792, 2167438, 2550068, 2841328 and 51 more]; PLD2 [PMID 1644792, 2167438, 3135804, 7607669, 7612006, 7633416 and 17 more]; SYNJ1 [PMID 1644792, 2167438, 7607669, 7612006, 7633416, 7721860 and 21 more]; SYNJ2 [PMID 1644792, 2167438, 7607669, 7612006, 7633416, 7721860 and 21 more].
PLCB4 catalyses a step that precedes the step catalysed by CEPT1 [PMID 1644792, 2167438, 7607669, 7612006, 7633416, 7789993 and 17 more]; CHPT1 [PMID 1644792, 2167438, 7607669, 7612006, 7633416, 7789993 and 16 more]; DGAT1 [PMID 1644792, 2167438, 7607669, 7612006, 7633416, 7789993 and 17 more]; DGAT2 [PMID 1644792, 2167438, 7607669, 7612006, 7633416, 7789993 and 17 more]; DGKA [PMID 1333955, 1644792, 2167438, 2175712, 2550068, 2841328 and 32 more]; DGKB [PMID 1333955, 1644792, 2167438, 2175712, 2550068, 2841328 and 32 more]; DGKD [PMID 1333955, 1644792, 2167438, 2175712, 2550068, 2841328 and 32 more]; DGKG [PMID 1333955, 1644792, 2167438, 2175712, 2550068, 2841328 and 32 more]; DGKH [PMID 1333955, 1644792, 2167438, 2175712, 2550068, 2841328 and 32 more]; DGKI [PMID 1333955, 1644792, 2167438, 2175712, 2550068, 2841328 and 32 more]; DGKQ [PMID 1333955, 1644792, 2167438, 2175712, 2550068, 2841328 and 32 more]; DGKZ [PMID 1333955, 1644792, 2167438, 2175712, 2550068, 2841328 and 32 more]; IMPA1 [PMID 1377913, 1644792, 2167438, 2906139, 7607669, 7612006 and 19 more]; IMPA2 [PMID 1377913, 1644792, 2167438, 2906139, 7607669, 7612006 and 19 more]; INPP1 [PMID 1644792, 2167438, 2906139, 7607669, 7612006, 7633416 and 18 more]; INPP5A [PMID 1333955, 1644792, 1718960, 2167438, 2550068, 2841328 and 48 more]; INPP5B [PMID 1333955, 1644792, 1718960, 2167438, 2550068, 2841328 and 47 more]; INPP5D [PMID 1644792, 2167438, 2906139, 7607669, 7612006, 7633416 and 27 more]; INPP5E [PMID 1644792, 2167438, 2906139, 7607669, 7612006, 7633416 and 27 more]; INPPL1 [PMID 1644792, 2167438, 2906139, 7607669, 7612006, 7633416 and 27 more]; ITPKA [PMID 1333955, 1644792, 1654894, 2167438, 2550068, 2841328 and 37 more]; ITPKC [PMID 1333955, 1644792, 1654894, 2167438, 2550068, 2841328 and 36 more]; LPL [PMID 1644792, 1969408, 2167438, 7607669, 7612006, 7633416 and 17 more]; SELENOI [PMID 1644792, 2167438, 7607669, 7612006, 7633416, 7789993 and 17 more]; SYNJ1 [PMID 1333955, 1644792, 1718960, 2167438, 2550068, 2841328 and 48 more].
PLCB4 controls consumption of 1-phosphatidyl-1D-myo-inositol 4,5-bisphosphate [PMID 1644792, 2167438, 7607669, 7612006, 7633416, 7789993 and 21 more]; 1-phosphatidyl-1D-myo-inositol 4-phosphate(3-) [PMID 1644792, 2167438, 7607669, 7612006, 7633416, 7789993 and 16 more]; 1-phosphatidyl-1D-myo-inositol(1-) [PMID 1644792, 2167438, 7607669, 7612006, 7633416, 7789993 and 16 more].
PLCB4 controls production of 1D-myo-inositol 1,4,5-trisphosphate(6-) [PMID 1333955, 1644792, 2167438, 2550068, 2841328, 7607669 and 32 more]; 1D-myo-inositol 1,4-bisphosphate(4-) [PMID 1644792, 2167438, 7607669, 7612006, 7633416, 7789993 and 16 more]; 1D-myo-inositol 1-phosphate(2-) [PMID 1644792, 2167438, 7607669, 7612006, 7633416, 7789993 and 16 more]; diglyceride [PMID 1644792, 2167438, 7607669, 7612006, 7612269, 7633416 and 25 more].